Zearalenone exposure affects the Wnt/Beta-catenin signaling pathway and related genes of porcine endometrial epithelial cells in vitro
Zearalenone exposure affects the Wnt/β-catenin signaling pathway and related genes of porcine endometrial epithelial cells in vitro. Tingting Song, et al. Anim Biosci. 2021 Jun;34(6):993-1005. PMC8100490, F7

The signal pathways map of Wnt/β-catenin. Arrows indicate activation/induction, blunt ended lines indicate inhibition/blockade. Solid arrows indicate direct action, dotted arrows indicate indirect action.

Candidate Homo sapiens genes, from OCR of the figure and alias matching: LRP6, LRP5, GSK3B, APC, CTNNB1, SMAD4, SMAD3, XRCC3, RPA2, USP1, CCND1
